H. Model for the BCM mode of action
Bicyclomycin generates ROS and blocks cell division in Escherichia coli. Anand Prakash, et al. PLoS One. 2024;19(3). PMC10980228, F6

BCM evokes superoxide formation through the TCA cycle or envelope stress response pathway, which is converted to hydroxy radicals through the Fenton reaction. Hydroxyl radicals and the collision between TEC and replisome cause DSBs in the E. coli genome. At the DSBs, RecA protein is recruited and SOS response is induced. Because of the SOS response, cell division is halted and cells become filamented. kil expression after Rho inhibition inhibits FtsZ function, leading to cell filamentation

Text mining of the figure suggests these Homo sapiens genes: RHO, TEC, FES
